SLC6A3 (Homo sapiens): relations recorded in Comparative Toxicogenomics Database
Pathway Commons computed the links between genes from records about chemicals. Many just mean that two genes share a chemical or a treatment in the cited papers.

SLC6A3 catalyses a step that follows the step catalysed by CAT [PMID 11435997, 17250655]; HTR1D [PMID 17203304, 17250655]; ITGB3 [PMID 16724005, 17203304, 17250655]; MAOA [PMID 17250655, 18405062]; NPPB [PMID 16333235, 17250655, 20339970]; PARP1 [PMID 17250655, 21990073]; SLC6A4 [PMID 12719981, 17203304, 17250655]; TPH1 [PMID 17203304, 17250655, 18405062]; VDR [PMID 17250655, 27450565].
SLC6A3 catalyses a step that precedes the step catalysed by CGA [PMID 15764732, 17234900, 23071612]; CGB3 [PMID 15764732, 17234900, 19541795]; CGB5 [PMID 15764732, 17234900, 19541795]; CGB8 [PMID 15764732, 17234900, 19541795]; COMT [PMID 1847521, 6693904, 7057187, 7082642, 7703232, 10581325 and 17 more]; LHB [PMID 15764732, 17234900, 23071612]; MAOA [PMID 6408492, 8920635, 9653080, 10889531, 11719704, 11812236 and 13 more]; MAOB [PMID 8920635, 9653080, 11719704, 12719981, 15035803, 16005927 and 12 more]; SCT [PMID 11719704, 16005927, 16168596, 17250655, 18614672, 19032594 and 6 more]; SULT1A1 [PMID 10623578, 11719704, 16005927, 17250655, 18614672, 19032594 and 6 more]; SULT1A3 [PMID 3860259, 6139755, 6770210, 10623578, 10889531, 11181495 and 15 more].
SLC6A3 changes the state of ARRB2 [PMID 15764732, 17234900, 25191754]; ATF6 [PMID 11027249, 27323860]; BID [PMID 17250655, 24841869, 29908239]; CARM1 [PMID 15764732, 17234900, 20360387]; CASP1 [PMID 17250655, 24841869, 29908239, 32968928]; CASP12 [PMID 17250655, 24841869, 29908239]; CASP3 [PMID 11027249, 11719704, 15198987, 16005927, 17250655, 17603292 and 47 more]; CASP9 [PMID 11027249]; CYP3A4 [PMID 11027249]; DISC1 [PMID 15764732, 16293762, 17234900]; DRD1 [PMID 11719704, 12887611, 15985612, 16005927, 17250655, 18614672 and 7 more]; DRD2 [PMID 11719704, 16005927, 17250655, 18614672, 19032594, 19439595 and 6 more]; DRD3 [PMID 11719704, 16005927, 17250655, 18614672, 19032594, 20875051 and 7 more]; DRD4 [PMID 11719704, 16005927, 17250655, 18614672, 19032594, 20875051 and 7 more]; ESR1 [PMID 15764732, 17234900, 20360387]; GADD45A [PMID 17250655, 24841869, 25469469, 29908239]; GCLC [PMID 11719704, 16005927, 17250655, 18614672, 19032594, 20875051 and 6 more]; GLP1R [PMID 15764732, 17234900, 25191754]; GRK2 [PMID 15764732, 17234900, 25191754]; HRH2 [PMID 15764732, 17234900]; HTR3A [PMID 11719704, 16005927, 17250655, 17360702, 18614672, 19032594 and 6 more]; HTR3B [PMID 11719704, 16005927, 17250655, 17360702, 18614672, 19032594 and 6 more]; IL1B [PMID 11027249, 17250655, 19945523, 24841869, 26881113, 28484287 and 8 more]; IL6 [PMID 17250655, 24841869, 29908239, 34481870, 34773593, 35481549 and 1 more]; INHBA [PMID 15764732, 17234900, 20074812].
SLC6A3 changes the state of INS [PMID 11719704, 16005927, 17250655, 18614672, 18645345, 19032594 and 6 more]; JUN [PMID 17250655, 24841869, 25469469, 29908239]; MAP3K1 [PMID 10737593, 17250655, 24841869, 29908239]; MAPT [PMID 11719704, 16005927, 16180106, 17250655, 18614672, 19032594 and 8 more]; MMP9 [PMID 11027249, 21425912]; MT-ND1 [PMID 9452319, 17250655, 24841869, 29908239]; PARP1 [PMID 11027249, 11719704, 15198987, 16005927, 17250655, 17603292 and 26 more]; PDE4B [PMID 15764732, 16293762, 17234900]; PRL [PMID 15764732, 17234900, 20074812]; PTK2 [PMID 11027249, 11181820, 11719704, 12050851, 12111836, 12391261 and 58 more]; RAF1 [PMID 10737593, 17250655, 24841869, 29908239]; RAP1B [PMID 15764732, 17234900, 21693435]; SLC18A2 [PMID 7912402, 11719704, 16005927, 17250655, 18614672, 19032594 and 6 more]; SLC6A2 [PMID 29908239, 30776375]; SLC6A4 [PMID 29908239, 30776375]; SNCA [PMID 17250655, 19287320, 23754278, 24841869, 29908239]; SOD1 [PMID 11719704, 16005927, 17250655, 18614672, 19032594, 20875051 and 6 more]; SQSTM1 [PMID 17250655, 24841869, 26409479, 29908239]; TFF1 [PMID 15764732, 17234900, 20360387]; TNF [PMID 17250655, 18700057, 24841869, 26881113, 28484287, 29611404 and 7 more].
SLC6A3 controls expression of FOS [PMID 12112414].
SLC6A3 controls production of 3',5'-cyclic AMP [PMID 15764732, 17234900]; methamphetamine [PMID 11027249].
SLC6A3 has its expression controlled by ESR2 [PMID 20404318]; MT2A [PMID 34623211]; NDFIP1; PPARA [PMID 19710929]; SOD1 [PMID 11731100].
SLC6A3 has its state changed by SLC19A3 [PMID 17250655, 26528626]; SLC22A1 [PMID 9260930, 11388889, 12110607, 16141367, 16142924, 17250655 and 6 more]; SLC22A2 [PMID 9260930, 12110607, 16141367, 17220237, 17250655, 19740083 and 3 more]; SLC22A23 [PMID 17250655, 28597291]; SLC22A3 [PMID 9830022, 10966924, 12110607, 12411423, 16141367, 17250655 and 4 more]; SLC29A4 [PMID 17250655, 20858707]; SLC47A1 [PMID 17250655, 22419765]; SLC47A2 [PMID 17250655, 22419765]; SLC6A2 [PMID 17250655, 24841869, 29908239, 30776375]; SLC6A4 [PMID 29908239, 30776375]; SNCA [PMID 17250655, 19032594].
SLC6A3 is affected by (S)-amphetamine [PMID 30776375]; 17beta-estradiol [PMID 20404318]; 2,5-dimethoxy-4-bromophenethylamine [PMID 28506818]; 3,4-methylenedioxymethamphetamine [PMID 28506818, 29908239, 30776375, 31009648]; 4,4'-sulfonyldiphenol [PMID 31601247]; CGP 52608 [PMID 28238834]; Citalopram [PMID 31009648]; Citalopram analog [PMID 31009648]; Delta(9)-tetrahydrocannabinol; Manganese [PMID 23313730]; Mazindol [PMID 17250655]; N-benzyloxycarbonyl-L-leucyl-L-leucyl-L-leucinal [PMID 26300475]; N-methyl-4-phenylpyridinium [PMID 17250655, 19794909, 23665943, 26056851, 30463061]; Trolox [PMID 12112414]; Zinc deficiency [PMID 16684900]; all-trans-retinoic acid [PMID 24101030]; amphetamine [PMID 16684900, 18614672, 28506818, 31009648]; benzatropine [PMID 17250655]; benzo[a]pyrene [PMID 27901495, 30157460]; benzo[e]pyrene [PMID 30157460]; bisphenol A [PMID 27494678, 31601247]; bupropion [PMID 12112414, 27555326, 31009648]; cadmium dichloride [PMID 12160620]; calcitriol [PMID 21592394]; carbamazepine [PMID 25979313].
SLC6A3 is affected by cocaine [PMID 9736005, 10581411, 11165777, 12064476, 12112414, 15764732 and 9 more]; crocidolite asbestos [PMID 29523930]; curcumin [PMID 30463061]; deguelin [PMID 33512557]; deltamethrin [PMID 16005927]; dopamine [PMID 20875051, 33785354]; fluoxetine [PMID 28506818, 31009648]; fulvestrant [PMID 31601247]; ibogaine [PMID 27555326]; ketamine [PMID 31009648]; melittin [PMID 20969853, 22683840]; mepyramine; methamphetamine [PMID 9763484, 9765353, 10559418, 10958525, 11032899, 11093760 and 23 more]; methapyrilene [PMID 30157460]; methcathinone [PMID 9763484]; methylphenidate [PMID 12112414, 15059031, 16139732, 17234900, 18614672, 31009648]; monensin A [PMID 29908239]; nomifensine [PMID 20875051]; paraquat; permethrin [PMID 16005927]; phorbol 13-acetate 12-myristate [PMID 22683840, 24101030]; picoxystrobin [PMID 33512557]; piperazines; piperidines; pirinixic acid [PMID 19710929].
SLC6A3 is affected by quinpirole [PMID 20875051]; rotenone [PMID 29955902, 32481507, 33512557]; staurosporine [PMID 19032594]; sulpiride [PMID 20875051]; testosterone [PMID 21592394]; thifluzamide [PMID 33512557]; valproic acid [PMID 29154799]; vanoxerine [PMID 17250655]; vorinostat [PMID 27188386]; wortmannin [PMID 20875051].
SLC6A3 is in a complex with RORA.